# Ceftobiprole medocaril sodium (USAN)
KEGG drug D08886
Also called: Zevtera (TN)

## Properties
Formula: C26H25N8O11S2. Na
Exact mass: 712.0982
Mol weight: 712.65

## Efficacy
Antibacterial, Cell wall biosynthesis inhibitor

## Targets
penicillin binding protein

## Pathways of the targets
Peptidoglycan biosynthesis (ko00550)

## Interactions
Drug interaction

## Class
Antibacterial
DG01710  beta-Lactam antibiotic
DG01714  Cephalosporin skeleton group
DG01488  Cephem
DG01804  Oxyimino beta-lactam

## Classification
Anatomical Therapeutic Chemical (ATC) classification > J ANTIINFECTIVES FOR SYSTEMIC USE > J01 ANTIBACTERIALS FOR SYSTEMIC USE > J01D OTHER BETA-LACTAM ANTIBACTERIALS > J01DI Other cephalosporins and penems > J01DI01 Ceftobiprole medocaril
Drug groups > Antibacterial > DG01710  beta-Lactam antibiotic > DG01714  Cephalosporin skeleton group > DG01488  Cephem > DG01209  Ceftobiprole
Drug groups > Antibacterial > DG01804  Oxyimino beta-lactam > DG01209  Ceftobiprole
Antimicrobials > Antibacterials > Cell wall biosynthesis inhibitor, beta-lactam > Other cephalosporin
New drug approvals in the USA [br08319.html] > New molecular entities and new therapeutic biological products
New drug approvals in the USA, Europe and Japan [br08328.html] > Approval dates by FDA, EMA and PMDA

## Comment
ATC code: J01DI01
Chemical structure group: DG01209
Product (DG01209): D08886<US>

## Cross-references
CAS: 252188-71-9
PubChem: 96025569
LigandBox: D08886
